Curated chemical-gene interactions, Comparative Toxicogenomics Database
Organism: Homo sapiens

The compound affects the expression of mRNA:
- HLA-B, HLA-G (PMID 25811541)

The compound results in increased expression of mRNA:
- CYP3A4 (PMID 18505790)

The compound results in increased expression of protein:
- CYP3A4 (PMID 18505790)

Compound: Cefadroxil (MeSH D002434)
